Equation: a 1-tetracosanoyl-2-acyl-phosphoglycerolipid + 2 Fe(II)-[cytochrome b5] + O2 + 2 H(+) = a 1-[(15Z)-tetracos-15-enoyl]-2-acyl-phosphoglycerolipid + 2 Fe(III)-[cytochrome b5] + 2 H2O
Left side:
- a 1-tetracosanoyl-2-acyl-phosphoglycerolipid [1-tetracosanoyl-2-acylphosphoglycerolipid(1−)]: CHEBI:142021; formula C28H52O8PR2, charge -1; SMILES *OP(=O)([O-])OC[C@@H](COC(=O)CCCCCCCCCCCCCCCCCCCCCCC)OC(*)=O
- O2 [dioxygen]: CHEBI:15379; formula O2, charge 0; SMILES O=O
- 2 x Fe(II)-[cytochrome b5]: GENERIC:10438; reactive part Fe(2+) (CHEBI:29033)
- 2 x H(+) [hydron]: CHEBI:15378; formula H, charge 1; SMILES [H+]
Right side:
- a 1-[(15Z)-tetracos-15-enoyl]-2-acyl-phosphoglycerolipid [1-[(15Z)-tetracos-15-enoyl]-2-acylphosphoglycerolipid(1−)]: CHEBI:142022; formula C28H50O8PR2, charge -1; SMILES *OP(=O)([O-])OC[C@@H](COC(=O)CCCCCCCCCCCCC/C=C\CCCCCCCC)OC(*)=O
- 2 x Fe(III)-[cytochrome b5]: GENERIC:10439; reactive part Fe(3+) (CHEBI:29034)
- 2 x H2O [water]: CHEBI:15377; formula H2O, charge 0; SMILES O
Reaction SMILES (left to right): *OP(=O)([O-])OC[C@@H](COC(=O)CCCCCCCCCCCCCCCCCCCCCCC)OC(*)=O.[Fe+2].[Fe+2].O=O.[H+].[H+]>>*OP(=O)([O-])OC[C@@H](COC(=O)CCCCCCCCCCCCC/C=C\CCCCCCCC)OC(*)=O.[Fe+3].[Fe+3].[H]O[H].[H]O[H]
Status: approved, chemically balanced.

Enzymes curated in Swiss-Prot (1 proteins, 1 organisms):
- Arabidopsis thaliana (Mouse-ear cress): ADS2 (Q9SID2; experimental; PMID:23175755)

Literature: PMID:9559566, PMID:23175755

Enzyme classification: EC 1.14.19.75, very-long-chain acyl-lipid omega-9 desaturase
Cross-references: MetaCyc RXN-16237
Rhea entry RHEA:57604.
